Organism: Arabidopsis thaliana
Source: AraCyc 15.0

Reaction steps:
1. 2-oxoglutarate + L-glutamine + 2 reduced ferredoxin [iron-sulfur] cluster + 2 H+ => 2 oxidized ferredoxin [iron-sulfur] cluster + 2 L-glutamate (EC 1.4.7.1)
   enzyme: glutamate synthase (ferredoxin-dependent), encoded by AT5G04140.2; evidence: experimental
   enzyme: glutamate synthase (ferredoxin)<p, encoded by AT2G41220.1; evidence: computational

Genes (3): GLU1, GLU2, FdC1

Pathway name: L-glutamate biosynthesis V

Identifier: PWY-4341
Pathway class: L-glutamate Biosynthesis
Evidence: experimental
References: PMID 9596633, 9057836

Summary:
Glutamate synthase (glutamine-oxoglutarate aminotransferase, GOGAT) is an important enzyme involved in ammonia (nitrogen) assimilation. Arabidopsis, like many other plants, has both NADH-dependent and Ferredoxin-dependent GOGAT (Fd-GOGAT). The ferredoxin-dependent GOGAT is the predominant form found in Arabidopsis. There are two genes in Arabidopsis encoding Fd-GOGAT. GLU1 is primarily expressed in the leaves and its expression is induced by light and sucrose, whereas GLU2 is preferentially expressed in roots. GLU1 plays a major role in assimilating the large amount of ammonia released from photorespiration and is also involved in primary nitrogen assimilation in leaves. GLU2 may be involved in primary nitrogen assimilation in roots.
